Reaction: GDP (MNXM1103285) + gentamicin A (2'')-phosphate (MNXM149055) = GTP (MNXM1103553) + 3 H(+) (MNXM1) + Gentamicin A (MNXM727139)
Mass and charge balanced.
Compounds:
- GDP (MNXM1103285; chebi:58189), C10H12N5O11P2, charge -3, SMILES NC1=NC2=C(N=CN2[C@@H]2O[C@H](COP(=O)([O-])OP(=O)([O-])[O-])[C@@H](O)[C@H]2O)C(=O)N1
- gentamicin A (2'')-phosphate (MNXM149055; metacycM:CPD-17666), C18H39N4O13P, charge 2, SMILES C[NH2+][C@@H]1[C@@H](OP(=O)([O-])[O-])[C@@H](O[C@@H]2[C@@H](O)[C@H](O[C@H]3O[C@H](CO)[C@@H](O)[C@H](O)[C@H]3[NH3+])[C@@H]([NH3+])C[C@H]2[NH3+])OC[C@H]1O
- GTP (MNXM1103553; chebi:37565), C10H12N5O14P3, charge -4, SMILES NC1=NC2=C(N=CN2[C@@H]2O[C@H](COP(=O)([O-])OP(=O)([O-])OP(=O)([O-])[O-])[C@@H](O)[C@H]2O)C(=O)N1
- H(+) (MNXM1; mnx:PROTON), H, charge 1, SMILES [H+]
- Gentamicin A (MNXM727139; keggC:C01917), C18H36N4O10, charge 0, SMILES CN[C@@H]1[C@@H](O)[C@@H](O[C@@H]2[C@@H](O)[C@H](O[C@H]3O[C@H](CO)[C@@H](O)[C@H](O)[C@H]3N)[C@@H](N)C[C@H]2N)OC[C@H]1O

The same reaction in each source database:
- MetaCyc: GTP + gentamicin A => gentamicin A (2'')-phosphate + GDP + H+
- ModelSEED: GTP + Gentamicin A = GDP + H+ + gentamicin A (2'')-phosphate

Names: aminoglycoside 2''-phosphotransferase
EC numbers: 2.7.1.190 (aminoglycoside 2''-phosphotransferase)
Source identifiers: MetaCyc RXN-16728, ModelSEED rxn42756
MetaNetX MNXR120330
